Lymphokines
Cavia porcellus, Comparative Toxicogenomics Database, MeSH D008222

Effects on cell and tissue processes:
- Lymphokines results in increased positive regulation of hydrogen peroxide biosynthetic process, in Macrophages, Peritoneal, Cells, Cultured (PMID 3016093)
- [Lymphokines co-treated with Nitroprusside] results in increased positive regulation of superoxide anion generation, in Macrophages, Peritoneal, Cells, Cultured (PMID 3016093)
